# References for The Lactococcin A (Lactococcin A) Family (TC 1.C.22)

Allison, G.E., C. Fremaux and T.R. Klaenhammer (1994). Expansion of bacteriocin activity and host range upon complementation of two peptides encoded within the lactacin F operon. J. Bacteriol. 176: 2235-2241.
Callewaert, R., H. Holo, B. Devreese, J. Van Beeumen, I. Nes, and L. De Vuyst. (1999). Characterization and production of amylovorin L471, a bacteriocin purified from Lactobacillus amylovorus DCE 471 by a novel three-step method. Microbiology 145(Pt9): 2559-2568.
Daba, G.M., N. Ishibashi, X. Gong, H. Taki, K. Yamashiro, Y.Y. Lim, T. Zendo, and K. Sonomoto. (2018). Characterisation of the action mechanism of a Lactococcus-specific bacteriocin, lactococcin Z. J Biosci Bioeng 126: 603-610.
Diep, D.B., L.S. Håvarstein and I.F. Nes (1995). A bacteriocin-like peptide induces bacteriocin synthesis in Lactobacillus plantarum C11. Mol. Microbiol. 18: 631-639.
Klaenhammer, T.R. (1993). Genetics of bacteriocins produced by lactic acid bacteria. FEMS Microbiol. Rev. 12: 39-85.
Moll, G.N., W.N. Konings and A.J.M. Driessen (1999). Bacteriocins: mechanism of membrane insertion and pore formation. Antonie van Leeuwenhoek 76: 185-198.
Nes, I.F., D.B. Diep, L.S. Håvarstein, M.B. Brurberg, V. Eijsink and H. Holo (1996). Biosynthesis of bacteriocins in lactic acid bacteria. Antonie van Leeuwenhoek 70: 113-128.
Oftedal, T.F., K.V. Ovchinnikov, K.A. Hestad, O. Goldbeck, D. Porcellato, J. Narvhus, C.U. Riedel, M. Kjos, and D.B. Diep. (2021). Ubericin K, a New Pore-Forming Bacteriocin Targeting mannose-PTS. Microbiol Spectr 9: e0029921.
Paiva, A.D., E. Breukink, and H.C. Mantovani. (2011). Role of lipid II and membrane thickness in the mechanism of action of the lantibiotic bovicin HC5. Antimicrob. Agents Chemother. 55: 5284-5293.
Sahl, H.-G. and G. Bierbaum (1998). Lantibiotics: biosynthesis and biological activities of uniquely modified peptides from Gram-positive bacteria. Annu. Rev. Microbiol. 52: 41-79.
Venema, K., G. Venema and J. Kok (1995). Lactococcal bacteriocins: mode of action and immunity. Trends Microbiol. 3: 299-304.